Cetrorelix Drug Metabolism Action Pathway (PW144257)

Organism: Homo sapiens
Category: Drug Action

Compounds and other labels in the diagram
Cetrorelix